Complex: Fanconi anemia FAAP100 complex
Species: Homo sapiens
Database: CORUM
Functions: nucleus; protein monoubiquitination; DNA damage response
Cell line: HeLa cells
Purification: coimmunoprecipitation; molecular sieving
Reference: PMID 17396147

Subunits (10):
- FANCL (FA complementation group L): E3 ubiquitin-protein ligase FANCL
- FANCF (FA complementation group F): Fanconi anemia group F protein
- FAAP100 (FA core complex associated protein 100): Fanconi anemia core complex-associated protein 100
- FANCA (FA complementation group A): Fanconi anemia group A protein
- FANCG (FA complementation group G): Fanconi anemia group G protein
- FANCB (FA complementation group B): Fanconi anemia group B protein
- FANCM (FA complementation group M): Fanconi anemia group M protein
- FANCE (FA complementation group E): Fanconi anemia group E protein
- FANCC (FA complementation group C): Fanconi anemia group C protein
- FAAP24 (FA core complex associated protein 24): Fanconi anemia core complex-associated protein 24
